Benzo[a]pyrene-cis-4,5-dihydrodiol (cpd19536) in ModelSEED biochemistry

formula C20H14O2, charge 0, mass 286.0; SMILES O[C@@H]1c2cccc3ccc4c5ccccc5cc(c4c23)[C@@H]1O; InChIKey OYOQHRXJXXTZII-UXHICEINSA-N

KEGG C18270

Formed in:
- NADH + O2 + H+ + Benzpyrene => NAD + Benzo[a]pyrene-cis-4,5-dihydrodiol (rxn16066, EC 1.14.12.-)
Consumed in:
- Benzo[a]pyrene-cis-4,5-dihydrodiol => 2 H+ + 4,5-Dihydroxybenzo[a]pyrene (rxn16067, EC 1.3.-.-)